NBEAL2
Organism: Homo sapiens
Identifier: Q6ZNJ1
Protein name: Neurobeachin-like protein 2

Regulation collected from pathway and interaction resources:
1. AR (Androgen receptor) regulates transcription of NBEAL2 [HTRIdb; PMID 20610535]
2. GATA1 (Erythroid transcription factor) induces transcription of NBEAL2 [SIGNOR; PMID 28082341]
3. Binding partners, no direction known: VAC14 [IntAct, SIGNOR; PMID 29187380]

Intercellular roles and location: intracellular